One subsystem of OptFlux repository model iJK849, a genome-scale metabolic model of an organism that the file does not name: 1 reaction.

- ATP C10H12N5O13P3 + oxaloacet => ADP C10H12N5O10P2 + pep + CO2 in the compartment p. phosphoenolpyruvate carboxykinase, no gene assigned.

Subsystem: Pyruvate, gluconeogenesis?